Stress Response in Autophagy Processes and Aging-Related Diseases
Roles of Stress Response in Autophagy Processes and Aging-Related Diseases. Yoshihisa Watanabe, et al. Int J Mol Sci. 2023 Sep;24(18):13804. PMC10531041, F2

Coordinated proteostasis of the stress response and macroautophagy. Accumulation of harmful proteins by physiological stresses activates the HSF1-mediated stress response pathway, causing an increase in molecular chaperones, co-chaperones, and macroautophagy-related genes. Harmful proteins are refolded by molecular chaperones, which simultaneously activate the macroautophagy adaptor p62. Protein aggregates bind to active p62 and are engulfed into autophagosomes.

Candidate Homo sapiens genes, from OCR of the figure and alias matching: CCT2, HSPB8, BAG3, ATG4B, ATG7
